hsa-miR-5699-3p
Homo sapiens, DIANA-TarBase

Experimentally supported targets (55):
- AARS1 (alanyl-tRNA synthetase 1)
- ACLY (ATP citrate lyase)
- ANKZF1 (ankyrin repeat and zinc finger peptidyl tRNA hydrolase 1)
- ARHGEF11 (Rho guanine nucleotide exchange factor 11)
- ATF4 (activating transcription factor 4)
- B2M (beta-2-microglobulin)
- BIRC6 (baculoviral IAP repeat containing 6)
- CBX6 (chromobox 6)
- CROT (carnitine O-octanoyltransferase)
- EHMT1 (euchromatic histone lysine methyltransferase 1)
- EID3 (EP300 interacting inhibitor of differentiation 3)
- ERO1B (endoplasmic reticulum oxidoreductase 1 beta)
- EXPH5 (exophilin 5)
- FGFR1 (fibroblast growth factor receptor 1)
- FMC1-LUC7L2 (FMC1-LUC7L2 readthrough)
- GBF1 (golgi brefeldin A resistant guanine nucleotide exchange factor 1)
- HIVEP2 (HIVEP zinc finger 2)
- ITGAV (integrin subunit alpha V)
- LIPH (lipase H)
- LRFN3 (leucine rich repeat and fibronectin type III domain containing 3)
- MBIP (MAP3K12 binding inhibitory protein 1)
- MED13L (mediator complex subunit 13L)
- MEST (mesoderm specific transcript)
- MICAL3 (microtubule associated monooxygenase, calponin and LIM domain containing 3)
- NAV1 (neuron navigator 1)
- NCALD (neurocalcin delta)
- NF2 (NF2, moesin-ezrin-radixin like (MERLIN) tumor suppressor)
- NFIC (nuclear factor I C)
- OXNAD1 (oxidoreductase NAD binding domain containing 1)
- PDLIM5 (PDZ and LIM domain 5)
- PGPEP1 (pyroglutamyl-peptidase I)
- PHLDB2 (pleckstrin homology like domain family B member 2)
- PLSCR1 (phospholipid scramblase 1)
- POM121 (POM121 transmembrane nucleoporin)
- PRSS8 (serine protease 8)
- QSER1 (glutamine and serine rich 1)
- ROBO1 (roundabout guidance receptor 1)
- RPS3 (ribosomal protein S3)
- RTKN (rhotekin)
- SCAMP2 (secretory carrier membrane protein 2)
- SH3PXD2A (SH3 and PX domains 2A)
- SIPA1L2 (signal induced proliferation associated 1 like 2)
- SPCS3 (signal peptidase complex subunit 3)
- SSH1 (slingshot protein phosphatase 1)
- SUGT1 (SGT1 assembly cochaperone of MIS12 kinetochore complex)
- TMF1 (TATA element modulatory factor 1)
- TNRC6B (trinucleotide repeat containing adaptor 6B)
- TSC22D2 (TSC22 domain family member 2)
- UBE2E3 (ubiquitin conjugating enzyme E2 E3)
- USP8 (ubiquitin specific peptidase 8)
- WDR48 (WD repeat domain 48)
- YWHAE (tyrosine 3-monooxygenase/tryptophan 5-monooxygenase activation protein epsilon)
- ZBTB37 (zinc finger and BTB domain containing 37)
- ZFP91 (ZFP91 zinc finger protein, atypical E3 ubiquitin ligase)
- ZNF845 (zinc finger protein 845)
